MNXR153702: glycerophosphserine transport via diffusion (extracellular to periplasm)

Reaction: sn-glycero-3-phospho-L-serine [side 1] = sn-glycero-3-phospho-L-serine [side 2]
Mass and charge balanced. Transport between compartments.

The same reaction in each source database:
- ModelSEED rxn08566 (glycerophosphserine transport via diffusion (extracellular to periplasm); G3PStex; glycerophosphserine transport via diffusion): Glycerophosphoserine [inside] = Glycerophosphoserine [outside]
